Left side:
- tetracenomycin A2: CHEBI:32197; formula C23H18O8, charge 0; SMILES COC(=O)c1c(OC)cc2cc3c(c(O)c2c1C)C(=O)c1c(O)cc(OC)cc1C3=O
- 2 x NADH [NADH(2−)]: CHEBI:57945; formula C21H27N7O14P2, charge -2; SMILES NC(=O)C1=CN([C@@H]2O[C@H](COP(=O)([O-])OP(=O)([O-])OC[C@H]3O[C@@H](n4cnc5c(N)ncnc54)[C@H](O)[C@@H]3O)[C@@H](O)[C@H]2O)C=CC1
- 2 x O2 [dioxygen]: CHEBI:15379; formula O2, charge 0; SMILES O=O
- 2 x H(+) [hydron]: CHEBI:15378; formula H, charge 1; SMILES [H+]
Right side:
- tetracenomycin C: CHEBI:9470; formula C23H20O11, charge 0; SMILES COC(=O)c1c(OC)cc2cc3c(c(O)c2c1C)C(=O)[C@]1(O)C(=O)C=C(OC)[C@@H](O)[C@]1(O)C3=O
- H2O [water]: CHEBI:15377; formula H2O, charge 0; SMILES O
- 2 x NAD(+) [NAD(1−)]: CHEBI:57540; formula C21H26N7O14P2, charge -1; SMILES NC(=O)c1ccc[n+]([C@@H]2O[C@H](COP(=O)([O-])OP(=O)([O-])OC[C@H]3O[C@@H](n4cnc5c(N)ncnc54)[C@H](O)[C@@H]3O)[C@@H](O)[C@H]2O)c1
Reaction SMILES (left to right): COC(=O)C1=C(C)C2=C(O)/C3=C(/C=C/2C=C1OC)C(=O)C1=C(C3=O)/C(O)=C\C(OC)=C\1.NC(=O)C1=CN([C@@H]2O[C@H](COP(=O)([O-])OP(=O)([O-])OC[C@H]3O[C@@H](N4C=NC5=C4N=CN=C5N)[C@H](O)[C@@H]3O)[C@@H](O)[C@H]2O)C=CC1.NC(=O)C1=CN([C@@H]2O[C@H](COP(=O)([O-])OP(=O)([O-])OC[C@H]3O[C@@H](N4C=NC5=C4N=CN=C5N)[C@H](O)[C@@H]3O)[C@@H](O)[C@H]2O)C=CC1.O=O.O=O.[H+].[H+]>>COC(=O)C1=C(C)C2=C(O)/C3=C(/C=C/2C=C1OC)C(=O)[C@@]1(O)[C@H](O)/C(OC)=C\C(=O)[C@@]1(O)C3=O.NC(=O)C1=CC=C[N+]([C@@H]2O[C@H](COP(=O)([O-])OP(=O)([O-])OC[C@H]3O[C@@H](N4C=NC5=C4N=CN=C5N)[C@H](O)[C@@H]3O)[C@@H](O)[C@H]2O)=C1.NC(=O)C1=CC=C[N+]([C@@H]2O[C@H](COP(=O)([O-])OP(=O)([O-])OC[C@H]3O[C@@H](N4C=NC5=C4N=CN=C5N)[C@H](O)[C@@H]3O)[C@@H](O)[C@H]2O)=C1.[H]O[H]
Status: approved, chemically balanced.

These participants make up RHEA:42824: tetracenomycin A2 + 2 NADH + 2 O2 + 2 H(+) = tetracenomycin C + 2 NAD(+) + H2O
Comment: This reaction has not been proven to exist. Replaced by RHEA:42820
